MNXR201890: reaction in the MetaNetX namespace

Reaction: holo-[peptidyl-carrier protein] (MNXM1090317) + carcinine (MNXM723664) = beta-alanyl-[peptidyl-carrier protein] (MNXM1563381) + histamine (MNXM635)
Not balanced or not checked.
Compounds:
- holo-[peptidyl-carrier protein] (MNXM1090317; rheaG:11480)
- carcinine (MNXM723664; chebi:192797), C8H15N4O, charge 1, SMILES [NH3+]CCC(=O)NCCC1=CNC=N1
- beta-alanyl-[peptidyl-carrier protein] (MNXM1563381; rheaG:18218)
- histamine (MNXM635; chebi:58432), C5H10N3, charge 1, SMILES [NH3+]CCC1=CNC=N1

The same reaction in each source database:
- Rhea 73355: beta-alanyl-[peptidyl-carrier protein] + histamine = carcinine + holo-[peptidyl-carrier protein] + H(+)
